# (GalNAc3Me)1 (Glc)1 (Glc4Me)1 (GlcNAc)1 (LFuc)1 (Man)2 (Xyl)1 (Cer)1
KEGG glycan G05280

## Properties
Mass: 1361.3 (Cer)
Composition: (GalNAc3Me)1 (Glc)1 (Glc4Me)1 (GlcNAc)1 (LFuc)1 (Man)2 (Xyl)1 (Cer)1

## Cross-references
CCSD
GlyTouCan: G97120LR
JCGGDB: JCGG-STR000298
